# GMP reductase 1 (GMPR, UniProt P36959)

Organism: Homo sapiens
EC: 1.7.1.7
Copies in the complex: 4

## Reactions catalysed
Inosinic acid + Ammonia + NADP <=> Guanosine monophosphate + NADPH

## Function
Catalyzes the irreversible NADPH-dependent deamination of GMP to IMP. It functions in the conversion of nucleobase, nucleoside and nucleotide derivatives of G to A nucleotides, and in maintaining the intracellular balance of A and G nucleotides.